Reaction: (S)-3-hydroxyhexadecanoyl-CoA hydro-lyase
KEGG reaction R04738

Equation:
(S)-3-Hydroxyhexadecanoyl-CoA <=> trans-Hexadec-2-enoyl-CoA + H2O

Compounds:
H2O (C00001, H2O)
(S)-3-Hydroxyhexadecanoyl-CoA (C05258, C37H66N7O18P3S)
trans-Hexadec-2-enoyl-CoA (C05272, C37H64N7O17P3S)

Substrate-product pairs:
(S)-3-Hydroxyhexadecanoyl-CoA / trans-Hexadec-2-enoyl-CoA (RC01095)

Pathways:
Fatty acid elongation (map00062)
Fatty acid degradation (map00071)
Metabolic pathways (map01100)
Fatty acid metabolism (map01212)

Modules:
Fatty acid elongation in mitochondria (M00085)
beta-Oxidation (M00087)

Enzymes:
enoyl-CoA hydratase (EC 4.2.1.17)
medium-chain-enoyl-CoA hydratase (EC 4.2.1.74)

Orthologs:
enoyl-CoA hydratase (paaF, echA, K01692): Arabidopsis ECHIA; E. coli paaF
3-hydroxyacyl-CoA dehydrogenase / enoyl-CoA hydratase / 3-hydroxybutyryl-CoA epimerase (fadJ, K01782): E. coli fadJ
3-hydroxyacyl-CoA dehydrogenase / enoyl-CoA hydratase / 3-hydroxybutyryl-CoA epimerase / enoyl-CoA isomerase (fadB, K01825): E. coli fadB
enoyl-CoA hydratase (ECHS1, K07511): human ECHS1
enoyl-CoA hydratase / 3-hydroxyacyl-CoA dehydrogenase / 3,2-trans-enoyl-CoA isomerase (EHHADH, K07514): human EHHADH
enoyl-CoA hydratase / long-chain 3-hydroxyacyl-CoA dehydrogenase (HADHA, K07515): human HADHA
enoyl-CoA hydratase/3-hydroxyacyl-CoA dehydrogenase (MFP2, K10527): Arabidopsis MFP2, AIM1
enoyl-CoA hydratase (fadB, K13767)

Cross-references:
RHEA: 31166
